Causal activity model. Organism: Mus musculus.

1. activity of Fabp1 [mutant phenotype: PMID 31110286]
   is causally upstream of or within step 2 (xenobiotic transport) [mutant phenotype: PMID 31110286]

2. xenobiotic transport
   input: Delta(9)-tetrahydrocannabinol [PMID 31110286]

3. binding, enabled by Fabp1 [direct assay: PMID 31110286]
   input: Delta(9)-tetrahydrocannabinol [PMID 31110286]

4. activity of Fabp1 [mutant phenotype: PMID 31110286]
   is causally upstream of or within step 5 (response to xenobiotic stimulus) [mutant phenotype: PMID 31110286]

5. response to xenobiotic stimulus
   input: Delta(9)-tetrahydrocannabinol [PMID 31110286]
   occurs in: hepatocyte [PMID 31110286]
   reduced rates of THC biotransformation

6. activity of Fabp1 [mutant phenotype: PMID 31110286]
   is causally upstream of or within behavior [mutant phenotype: PMID 31110286]

7. activity of Fabp1 [mutant phenotype: PMID 31110286]
   is causally upstream of or within step 8 (metabolic process) [mutant phenotype: PMID 31110286]

8. metabolic process
   input: Delta(9)-tetrahydrocannabinol [PMID 31110286]
   occurs in: hepatocyte [PMID 31110286]

9. activity of Fabp1 [mutant phenotype: PMID 31110286]
   is causally upstream of or within step 10 (response to xenobiotic stimulus) [mutant phenotype: PMID 31110286]

10. response to xenobiotic stimulus
   input: Delta(9)-tetrahydrocannabinol [PMID 31110286]

Gene products: Fabp1

Model: Fabp1 mouse PMID:31110286